3,6-dihydroxychrysene
Homo sapiens, Comparative Toxicogenomics Database, MeSH C090230

Interactions in context:
- UGT1A6 protein results in increased glucuronidation of 3,6-dihydroxychrysene (PMID 7786300)
- UGT1A7 protein results in increased glucuronidation of 3,6-dihydroxychrysene (PMID 7786300)
